sult2st3 (ZFIN:ZDB-GENE-061117-4)
Organism: Danio rerio
Type: Gene Ontology causal activity model

Annotated activities:
- sult2st3 acts causally upstream of or within response to hormone [direct assay: PMID 26308493]
- sult2st3 acts causally upstream of or within sulfation [direct assay: PMID 28807679]
- sult2st3 acts causally upstream of or within response to testosterone [direct assay: PMID 26308493]
- sult2st3 has sulfotransferase activity [direct assay: PMID 17045951]